MNXR137811: Rha-(a1,3)-GlcNac-pyrophosphorylundecaprenol synthesis

Reaction: UMP + Rha-(alpha1,3)-N-acetylglucosamine pyrophosphorylundecaprenol = N-acetyl-alpha-D-glucosaminyl-di-trans,octa-cis-undecaprenyl diphosphate + GDP-alpha-D-rhamnose
Not balanced or not checked.
Compounds:
- UMP (MNXM1104823; chebi:57865), C9H11N2O9P, charge -2, SMILES O=C1C=CN([C@@H]2O[C@H](COP(=O)([O-])[O-])[C@@H](O)[C@H]2O)C(=O)N1
- Rha-(alpha1,3)-N-acetylglucosamine pyrophosphorylundecaprenol (MNXM12885; seedM:cpd17086)
- N-acetyl-alpha-D-glucosaminyl-di-trans,octa-cis-undecaprenyl diphosphate (MNXM1363754; chebi:62959), C63H103NO12P2, charge -2, SMILES CC(=O)N[C@H]1[C@@H](OP(=O)([O-])OP(=O)([O-])OC/C=C(/C)CC/C=C(/C)CC/C=C(/C)CC/C=C(/C)CC/C=C(/C)CC/C=C(/C)CC/C=C(/C)CC/C=C(/C)CC/C=C(\C)CC/C=C(\C)CCC=C(C)C)O[C@H](CO)[C@@H](O)[C@@H]1O
- GDP-alpha-D-rhamnose (MNXM1829; chebi:58224), C16H23N5O15P2, charge -2, SMILES C[C@H]1O[C@H](OP(=O)([O-])OP(=O)([O-])OC[C@H]2O[C@@H](N3C=NC4=C3N=C(N)NC4=O)[C@H](O)[C@@H]2O)[C@@H](O)[C@@H](O)[C@@H]1O

The same reaction in each source database:
- ModelSEED rxn13899 (Rha-(a1,3)-GlcNac-pyrophosphorylundecaprenol synthesis; RHA1GLCNACPPUNDs): 2 H+ + Undecaprenyl diphospho N-acetyl-glucosamine + GDP-D-rhamnose = UMP + Rha-(alpha1,3)-N-acetylglucosamine pyrophosphorylundecaprenol
